Histone H3.1 complex

Organism: Homo sapiens

Subunits:
Histone chaperone ASF1A (ASF1A, UniProt Q9Y294). Histone chaperone that facilitates histone deposition and histone exchange and removal during nucleosome assembly and disassembly. Cooperates with chromatin assembly factor 1 (CAF-1) to promote replication-dependent chromatin assembly and with HIRA to promote replication-independent chromatin assembly. Required for the formation of senescence-associated heterochromatin foci (SAHF) and efficient senescence-associated cell cycle exit.
Histone chaperone ASF1B (ASF1B, UniProt Q9NVP2). Histone chaperone that facilitates histone deposition and histone exchange and removal during nucleosome assembly and disassembly. Cooperates with chromatin assembly factor 1 (CAF-1) to promote replication-dependent chromatin assembly. Does not participate in replication-independent nucleosome deposition which is mediated by ASF1A and HIRA. Required for spermatogenesis.
Chromatin assembly factor 1 subunit A (CHAF1A, UniProt Q13111). Core component of the CAF-1 complex, a complex thought to mediate chromatin assembly in DNA replication and DNA repair. Assembles histone octamers onto replicating DNA in vitro. CAF-1 performs the first step of the nucleosome assembly process, bringing newly synthesized histones H3 and H4 to replicating DNA; histones H2A/H2B can bind to this chromatin precursor subsequent to DNA replication to complete the histone octamer. CHAF1A binds to histones H3 and H4. It may play a role in heterochromatin maintenance in proliferating cells by bringing newly synthesized cbx proteins to heterochromatic DNA replication foci (By similarity).
Chromatin assembly factor 1 subunit B (CHAF1B, UniProt Q13112). Complex that is thought to mediate chromatin assembly in DNA replication and DNA repair. Assembles histone octamers onto replicating DNA in vitro. CAF-1 performs the first step of the nucleosome assembly process, bringing newly synthesized histones H3 and H4 to replicating DNA; histones H2A/H2B can bind to this chromatin precursor subsequent to DNA replication to complete the histone octamer.
Histone acetyltransferase type B catalytic subunit (HAT1, UniProt O14929), EC 2.3.1.48. Acetylates soluble but not nucleosomal histone H4 at 'Lys-5' (H4K5ac) and 'Lys-12' (H4K12ac) and, to a lesser extent, acetylates histone H2A at 'Lys-5' (H2AK5ac). Has intrinsic substrate specificity that modifies lysine in recognition sequence GXGKXG. May be involved in nucleosome assembly during DNA replication and repair as part of the histone H3.1 and H3.3 complexes. May play a role in DNA repair in response to free radical damage.
Histone H3.1 (HIST1H3A, UniProt P68431). Core component of nucleosome. Nucleosomes wrap and compact DNA into chromatin, limiting DNA accessibility to the cellular machineries which require DNA as a template. Histones thereby play a central role in transcription regulation, DNA repair, DNA replication and chromosomal stability. DNA accessibility is regulated via a complex set of post-translational modifications of histones, also called histone code, and nucleosome remodeling.
Histone H4 (HIST1H4A, UniProt P62805). Core component of nucleosome. Nucleosomes wrap and compact DNA into chromatin, limiting DNA accessibility to the cellular machineries which require DNA as a template. Histones thereby play a central role in transcription regulation, DNA repair, DNA replication and chromosomal stability. DNA accessibility is regulated via a complex set of post-translational modifications of histones, also called histone code, and nucleosome remodeling.
Importin-4 (IPO4, UniProt Q8TEX9). Functions in nuclear protein import as nuclear transport receptor. Serves as receptor for nuclear localization signals (NLS) in cargo substrates. Is thought to mediate docking of the importin/substrate complex to the nuclear pore complex (NPC) through binding to nucleoporin and the complex is subsequently translocated through the pore by an energy requiring, Ran- dependent mechanism. At the nucleoplasmic side of the NPC, Ran binds to the importin, the importin/substrate complex dissociates and importin is re-exported from the nucleus to the cytoplasm where GTP hydrolysis releases Ran. The directionality of nuclear import is thought to be conferred by an asymmetric distribution of the GTP- and GDP-bound forms of Ran between the cytoplasm and nucleus. Mediates the nuclear import of RPS3A. In vitro, mediates the nuclear import of human cytomegalovirus UL84 by recognizing a non-classical NLS
Nuclear autoantigenic sperm protein (NASP, UniProt P49321). Required for DNA replication, normal cell cycle progression and cell proliferation. Forms a cytoplasmic complex with HSP90 and H1 linker histones and stimulates HSP90 ATPase activity. NASP and H1 histone are subsequently released from the complex and translocate to the nucleus where the histone is released for binding to DNA (By similarity).
Histone-binding protein RBBP4 (RBBP4, UniProt Q09028). Core histone-binding subunit that may target chromatin assembly factors, chromatin remodeling factors and histone deacetylases to their histone substrates in a manner that is regulated by nucleosomal DNA. Component of several complexes which regulate chromatin metabolism. These include the chromatin assembly factor 1 (CAF-1) complex, which is required for chromatin assembly following DNA replication and DNA repair; the core histone deacetylase (HDAC) complex, which promotes histone deacetylation and consequent transcriptional repression; the nucleosome remodeling and histone deacetylase complex (the NuRD complex), which promotes transcriptional repression by histone deacetylation and nucleosome remodeling; the PRC2/EED-EZH2 complex, which promotes repression of homeotic genes during development; and the NURF (nucleosome remodeling factor) complex.